Reaction: UDPapiose + 7-O-beta-D-Glucosyl-5,7,4'-trihydroxyflavone <-> UDP + 7-O-(beta-D-Apiofuranosyl-1,2-beta-D-glucosyl)-5,7,4'-trihydroxyflavone (SABIO-RK)